miRNA-gene network in the steroid hormone biosynthesis pathway  and regulatory network in early sex differentiation of Nile tilapia
Integrated analysis of miRNA and mRNA expression profiles in tilapia gonads at an early stage of sex differentiation. Wenjing Tao, et al. BMC Genomics. 2016;17:328. PMC4855716, F6

miRNA-gene network in the steroid hormone biosynthesis pathway [] and regulatory network in early sex differentiation of Nile tilapia. The genes in boxes are differentially expressed in the mRNA-Seq and were validated by previous transcriptomic analyses []. Blue box nodes represent upregulated genes in XY gonads, red box nodes represent upregulated genes in XX gonads, and black box nodes represent genes with no significant difference between XX and XY. miRNAs in the ellipses potentially regulated the corresponding gene expression. Blue ellipses represent downregulated miRNAs in XX gonads; red ellipses represent downregulated miRNAs in XY gonads

Candidate Homo sapiens genes, from OCR of the figure and alias matching: MIR7977, CYP11B2, DMRT1, AMH
